L-tryptophan degradation II (via pyruvate)

3 reactions in ModelSEED biochemistry, ordered through shared intermediates.

1. unnamed reaction (rxn41492): Dehydroalanine <=> 2-iminopropanoate. dG'0 0.0 +/- 0.0 kcal/mol (eQuilibrator)
2. unnamed reaction (rxn41531): indol + Dehydroalanine => L-Tryptophan
3. unnamed reaction (rxn44493): NH3 + Pyruvate => H2O + 2-iminopropanoate

Classes: L-tryptophan Degradation; Proteinogenic Amino Acid Degradation; Amino Acid Degradation; Degradation/Utilization/Assimilation